Pathway figure: Case study of growth coupling to produce lactate []
Paper: Selecting the Best: Evolutionary Engineering of Chemical Production in Microbes. Denis Shepelin, et al. Genes (Basel). 2018 May;9(5):249. PMC5977189, F4
Possible Homo sapiens genes, matched automatically to the figure's text: OTOR

Caption: Case study of growth coupling to produce lactate []. Selection is created by deletion of fermentation pathway genes making lactate production the sole source of NADH oxidation. Green arrows and boxes represent active pathways, dotted arrows and blue boxes represent inactive parts of metabolism and pathways. adhE: aldehyde-alcohol dehydrogenase; pta: phosphate acetyltransferase; G6P: glucose 6-phosphate; F6P: fructose 6-phosphate; FDP: fructose 1,6-bisphosphate; EtOH: ethanol; TCA: citric acid cycle; Ac-CoA: acetyl coenzyme A.
